# AICARDI-GOUTIERES SYNDROME 1
Organism: Homo sapiens
Source: DisGeNet, disease

Members (6):
- ADAR, IFIH1, RNASEH2B, SAMHD1, TREX1, USP18